RHEA:33351: hexacosanoyl-CoA + sphinganine = N-hexacosanoylsphinganine + CoA + H(+)

Participants:
- hexacosanoyl-CoA [hexacosanoyl-CoA(4−)]: CHEBI:64868; formula C47H82N7O17P3S, charge -4; SMILES CCCCCCCCCCCCCCCCCCCCCCCCCC(=O)SCCNC(=O)CCNC(=O)[C@H](O)C(C)(C)COP(=O)([O-])OP(=O)([O-])OC[C@H]1O[C@@H](n2cnc3c(N)ncnc32)[C@H](O)[C@@H]1OP(=O)([O-])[O-]
- sphinganine [sphinganine(1+)]: CHEBI:57817; formula C18H40NO2, charge 1; SMILES CCCCCCCCCCCCCCC[C@@H](O)[C@@H]([NH3+])CO
- N-hexacosanoylsphinganine: CHEBI:52962; formula C44H89NO3, charge 0; SMILES CCCCCCCCCCCCCCCCCCCCCCCCCC(=O)N[C@@H](CO)[C@H](O)CCCCCCCCCCCCCCC
- CoA [coenzyme A(4−)]: CHEBI:57287; formula C21H32N7O16P3S, charge -4; SMILES CC(C)(COP(=O)([O-])OP(=O)([O-])OC[C@H]1O[C@@H](n2cnc3c(N)ncnc32)[C@H](O)[C@@H]1OP(=O)([O-])[O-])[C@@H](O)C(=O)NCCC(=O)NCCS
- H(+) [hydron]: CHEBI:15378; formula H, charge 1; SMILES [H+]
Reaction SMILES (left to right): CCCCCCCCCCCCCCCCCCCCCCCCCC(=O)SCCNC(=O)CCNC(=O)[C@H](O)C(C)(C)COP(=O)([O-])OP(=O)([O-])OC[C@H]1O[C@@H](N2C=NC3=C2N=CN=C3N)[C@H](O)[C@@H]1OP(=O)([O-])[O-].CCCCCCCCCCCCCCC[C@@H](O)[C@@H]([NH3+])CO>>CCCCCCCCCCCCCCCCCCCCCCCCCC(=O)N[C@@H](CO)[C@H](O)CCCCCCCCCCCCCCC.CC(C)(COP(=O)([O-])OP(=O)([O-])OC[C@H]1O[C@@H](N2C=NC3=C2N=CN=C3N)[C@H](O)[C@@H]1OP(=O)([O-])[O-])[C@@H](O)C(=O)NCCC(=O)NCCS.[H+]
Status: approved, chemically balanced.
Specific form of: sphinganine + a fatty acyl-CoA = an N-acylsphinganine + CoA + H(+) (RHEA:34735); a very long-chain fatty acyl-CoA + a sphingoid base = an N-(very-long-chain fatty acyl)-sphingoid base + CoA + H(+) (RHEA:61480)

Enzymes curated in Swiss-Prot (11 proteins, 5 organisms):
- Caenorhabditis elegans: hyl-1, Ceramide synthase hyl-1 (G5ED45; physiological direction left-to-right; experimental; PMID:19372430)
- Homo sapiens (Human): CERS3, Ceramide synthase 3 (Q8IU89; physiological direction left-to-right; experimental; PMID:22038835); CERS2, Ceramide synthase 2 (Q96G23; physiological direction left-to-right; experimental; PMID:12869556, PMID:18165233); CERS4, Ceramide synthase 4 (Q9HA82; physiological direction left-to-right; by similarity)
- Mus musculus (Mouse): Cers3, Ceramide synthase 3 (Q1A3B0; physiological direction left-to-right; experimental; PMID:22038835); Cers2, Ceramide synthase 2 (Q924Z4; physiological direction left-to-right; experimental; PMID:15823095, PMID:18165233, PMID:20110363); Cers4, Ceramide synthase 4 (Q9D6J1; physiological direction left-to-right; experimental; PMID:15823095)
- Saccharomyces cerevisiae (strain ATCC 204508 / S288c) (Baker's yeast): LAC1, Ceramide synthase LAC1 (P28496; physiological direction left-to-right; experimental; PMID:15692566); LAG1, Ceramide synthase LAG1 (P38703; physiological direction left-to-right; experimental; PMID:12869556)
- Bos taurus (Bovine): CERS2, Ceramide synthase 2 (Q3ZBF8; physiological direction left-to-right; by similarity); CERS4, Ceramide synthase 4 (Q5E9R6; physiological direction left-to-right; by similarity)

Literature: PMID:11387200, PMID:20110363, PMID:22038835, PMID:12869556, PMID:15823095, PMID:18165233, PMID:15692566
